Suramin
Felis catus, Comparative Toxicogenomics Database, MeSH D013498

Interactions in context:
- Suramin inhibits the reaction [Hydrogen Peroxide results in increased activity of MAPK1 protein] (PMID 15328380)
- Suramin inhibits the reaction [Hydrogen Peroxide results in increased activity of MAPK3 protein] (PMID 15328380)
